Type: protein
Organism: Homo sapiens

Curated causal relations that act on it:
1. NAE (complex: NAE1, UBA3) up-regulates the activity of [this protein] by neddylation.
  Evidence (PMID 25504797; Homo sapiens): The family of cullin proteins is the most established target for NEDD8. In humans, it is composed of seven cullins (Cul1, 2, 3, 4A, 4B, 5 and 7), whereas PARC (CUL9) and APC2 (component of the anaphase promoting complex APC) contain a cullin-homology domain. All cullins are modified with NEDD8The role of cullin NEDDylation is to enhance the activity of the CRLs and subsequent ubiquitination and degradation of the regulated substrates.

Regulated entity: CUL4A
Identifier: Q13619
Protein name: Cullin-4A